Reaction: H+ + NADPH + O2 + 2-Octaprenyl-6-methoxyphenol <-> H2O + NADP+ + 2-Octaprenyl-6-methoxy-1,4-benzoquinone (SABIO-RK)